Pathway figure: Hybrid chemical synthesis pathways with DORAnet
Paper: Discovery of hybrid chemical synthesis pathways with DORAnet. Quan Zhang, et al. Digit Discov. 2025 Sep 26;4(11). PMC12512011, F13

Caption: Hybrid pathways to propylene glycol. Pathways originating from sugar-type starter molecules were selected, as these compounds are readily utilized in biological systems (unlike molecules such as propylene, which are not naturally metabolizable despite their industrial importance). Each pathway begins with one enzymatic reaction (annotated with the reaction rule ID), followed by a series of chemical/chemocatalytic transformations (annotated by reaction type)
